ILF3 (interleukin enhancer binding factor 3, 90kDa)
Signalling relations curated in SPIKE. Organism: Homo sapiens.

- Upstream: ATM regulates (effect not stated) ILF3 by phosphorylation. Shelly
- Upstream: ATR regulates (effect not stated) ILF3 by phosphorylation. Stokes et al (Comb Lab) [Stokes 2007, PMID 18077418]
- Interacts with: FUS (IP) [PMID 16713569]; XPO5 (IP) [PMID 16189514]; NDRG1 (Y2H) [PMID 17145710]; KRTAP4-12 (IP) [PMID 16189514, 16713569]; TRIP6 (IP) [PMID 16189514, 16713569]; MDFI (IP) [PMID 16189514, 16713569]; MAGEA11 (IP) [PMID 16189514]; PRMT1 (Y2H) [PMID 10749851, 17145710]; GRB2 (Y2H) [PMID 17145710]; SF3A2 [PMID 17332742]; PLSCR1 (IP) [PMID 16189514, 16713569]; GDF9 (IP) [PMID 16169070]; ILF2 (IP) [PMID 16189514]